CDKN1A (cyclin dependent kinase inhibitor 1A)
Homo sapiens, OmniPath curated transcription factor targets

Targets, with the resources that list them (2):
- HEY1 (hes related family bHLH transcription factor with YRPW motif 1): KEGG
- RABGAP1L (RAB GTPase activating protein 1 like): KEGG
